mir192.3 (ZFIN:ZDB-MIRNAG-041217-11)
Organism: Danio rerio
Type: Gene Ontology causal activity model

Annotated activities:
- ZDB-MIRNAG-041217-11 has no recorded molecular function [no data found: GO_REF:0000015]
- ZDB-MIRNAG-041217-11 acts causally upstream of or within miRNA-mediated post-transcriptional gene silencing [author statement without traceable support: PMID 12624257]
Other statements:
- ZDB-MIRNAG-041217-11 has no recorded location [no data found: GO_REF:0000015]